Pathway figure: Copy Number Variation of Circulating Tumor DNA (ctDNA) Detected Using NIPT in Neoadjuvant Chemotherapy-Treated Ovarian Cancer Patients
Paper: Copy Number Variation of Circulating Tumor DNA (ctDNA) Detected Using NIPT in Neoadjuvant Chemotherapy-Treated Ovarian Cancer Patients. Mina Sharbatoghli, et al. Front Genet. 2022;13:938985. PMC9355329, F3
Automatic matches of the figure's words to Homo sapiens gene names (unchecked): ATM, HSF1, RHOB, RHOC, OTP, RAC2, ABR, GSTT2B, NOMO2, CATSPERQ

Caption: Pathway and Gene Ontology analysis for six genes detected in NAC-resistant patients using the ClueGO plugin in Cytoscape. (A) Pathway analysis based on KEGG, Reactome, and WikiPathways. (B) Common results of GO analysis for HSF1, ABR, and GSTT2B according to biological processes and molecular function.
